HxlR regulon
Oceanobacillus iheyensis HTE831, RegPrecise 3

Biological process: Ribulose monophosphate pathway
Effector: Formaldehyde
Regulator family: HxlR
Regulator locus tag: OB2805
Regulog: HxlR - Bacillales
Regulator type: Transcription factor
Regulation mode: activator
Size: 2 genes in 1 operons
Method: comparative genomics reconstruction; positions are relative to the first gene's start codon

Regulated operons:
- hxlA-hxlB. Site: AAAGTGCGTACTTC at -76 (score 5.6). Genes: hxlA (OB2806): 3-hexulose-6-phosphate synthase (EC 4.1.2.43); hxlB (OB2807): 6-phospho-3-hexuloisomerase (EC 5.3.1.27).
